Pathway figure: Profiles of central and oxidative stress response metabolism pathways of K
Paper: Transcriptional analysis of Kluyveromyces marxianus for ethanol production from inulin using consolidated bioprocessing technology. Jiaoqi Gao, et al. Biotechnol Biofuels. 2015;8:115. PMC4535673, Fig. 3
Candidate Homo sapiens genes, from OCR of the figure and alias matching: GPD2, ENO1, MDH2, ACO1, ACO2, DLST

Caption: Profiles of central and oxidative stress response metabolism pathways of K. marxianus. The network included glycolysis (EMP), the ethanol and glycerol formation pathway, the TCA cycle, the pentose phosphate pathway (PPP), and the oxidative stress response pathway. Genes marked in red, green, and yellow represented up-regulated, down-regulated, or a mixture of up-regulated and down-regulated RPKMs, respectively, in 230-N-72, 230-130mV-36 and 120-N-24 conditions. Further details are given in Table .
